Kinase: Gsk3b (glycogen synthase kinase 3 beta)
Organism: Rattus norvegicus
Source: PhosphoSitePlus kinase-substrate dataset
Notation: residue and position, then seven residues on each side, with modifiable residues in lower case

Substrates (29):
- Dpysl3 (dihydropyrimidinase-like 3): T509 PVFDLTTtPKGGtPA (in vitro, human kinase); T514 TTtPKGGtPAGsTRG (in vitro, human kinase); S518 KGGtPAGsTRGsPTR (in vitro, human kinase)
- Dcx (doublecortin): S332 STPKSKQsPISTPTs (in vivo)
- Irs1 (insulin receptor substrate 1): S332 sDGEGTMsRPAsVDG (in vivo and in vitro, human kinase)
- Cebpb (CCAAT/enhancer binding protein beta): T189 SSSsPPGtPSPADAK (in vivo and in vitro, human kinase); S185 LSTsSSSsPPGtPSP (in vivo and in vitro, human kinase)
- App (amyloid beta precursor protein): T743 VEVDAAVtPEERHLS in APP_amyloid (in vitro, human kinase)
- Dnm1 (dynamin 1): S774 SVPAGRRsPTSsPTP (in vivo and in vitro, human kinase)
- Gsk3b (glycogen synthase kinase 3 beta): S9 SGRPRTTsFAESCKP (in vitro, rabbit kinase)
- Ctnnb1 (catenin beta 1): S45 GATtTAPsLSGkGNP (in vitro); S33 QQQSYLDsGIHsGAT (in vivo and in vitro); S37 YLDsGIHsGATtTAP (in vitro); T41 GIHsGATtTAPsLSG (in vitro)
- Mark2 (microtubule affinity regulating kinase 2): S212 KLDtFCGsPPYAAPE in Pkinase (in vitro, human kinase)
- Dlg4 (discs large MAGUK scaffold protein 4): T19 YRYQDEDtPPLEHSP (in vivo, human kinase); T19 YRYQDEDtPPLEHSP (in vitro)
- Map2 (microtubule-associated protein 2): T259 YSSRTPGtPGtPSYP (in vivo, human kinase); T262 RTPGtPGtPSYPRTP (in vivo, human kinase)
- Gphn (gephyrin): S283 LSttPsEsPRAQAts (in vivo)
- Nefh (neurofilament heavy chain): S493 GEEAATTsPPAEEAA (in vivo, human kinase); S493 GEEAATTsPPAEEAA (in vivo)
- Tsc2 (TSC complex subunit 2): S1385 FQPsQPLsKSSsSPE (in vivo and in vitro, human kinase); S1377 ARPtVDLsFQPsQPL (in vivo and in vitro, human kinase); S1381 VDLsFQPsQPLsKSS (in vivo and in vitro, human kinase); T1373 SSEGARPtVDLsFQP (in vivo and in vitro, human kinase)
- Scn8a (sodium voltage-gated channel alpha subunit 8): T1936 HRDKKEStPSTASLP (in vitro, human kinase)
- Mapt (microtubule-associated protein tau): S513 SGyssPGsPGtPGsR (in vivo, human kinase); S510 GERSGyssPGsPGtP (in vivo, human kinase); S707 GAEIVyKsPVVsGDt (in vivo, human kinase)
- Pxn (paxillin): S126 SFPNKQKsAEPsPtV in Paxillin (in vivo)
- Mef2d (myocyte enhancer factor 2D): S153 VPVsNQSsMQFSNPS in HJURP_C (in vivo and in vitro, human kinase); T145 PNFAMPVtVPVsNQS in HJURP_C (in vivo and in vitro, human kinase); S149 MPVtVPVsNQSsMQF in HJURP_C (in vivo and in vitro, human kinase)
- Pdx1 (pancreatic and duodenal homeobox 1): S268 LPSGLSAsPQPsSIA (in vivo and in vitro, human kinase); S272 LSAsPQPsSIAPLRP (in vitro, human kinase)
- Eif2b5 (eukaryotic translation initiation factor 2B subunit epsilon): S535 VDPEELDsRAGsPQL (in vitro, human kinase); S535 VDPEELDsRAGsPQL (in vivo and in vitro)
- Lipe (lipase E, hormone sensitive type): S865 ESMRRsVsEAALAQP (in vitro, rabbit kinase)
- Sik1 (salt-inducible kinase 1): T182 KPGEPLStWCGsPPY in Pkinase (in vitro, human kinase); T182 KPGEPLStWCGsPPY in Pkinase (in vivo and in vitro); S186 PLStWCGsPPYAAPE in Pkinase (in vitro)
- Dpysl2 (dihydropyrimidinase-like 2): T514 SVtPKTVtPASsAKT (in vivo and in vitro, human kinase); S518 KTVtPASsAKTsPAK (in vitro, human kinase); T509 PVCEVSVtPKTVtPA (in vivo and in vitro, human kinase); T514 SVtPKTVtPASsAKT (in vivo); S518 KTVtPASsAKTsPAK (in vivo)
- Creb1 (cAMP responsive element binding protein 1): S129 QKRREILsRRPsYRk in pKID (in vivo, human kinase); S129 QKRREILsRRPsYRk in pKID (in vitro)
- Zc3hav1 (zinc finger CCCH-type containing, antiviral 1): S279 PPsPDVTsCKDsLED (in vitro, human kinase); S257 RDRFLHNsLEFLsPV (in vivo and in vitro, human kinase); S288 KDsLEDVsVDVTQKF (in vitro, human kinase); S262 HNsLEFLsPVVsPLG (in vivo and in vitro, human kinase); S270 PVVsPLGsGPPsPDV (in vivo and in vitro, human kinase); S274 PLGsGPPsPDVTsCK (in vivo and in vitro, human kinase); S283 DVTsCKDsLEDVsVD (in vitro, human kinase); S266 EFLsPVVsPLGsGPP (in vivo and in vitro, human kinase)
- Add2 (adducin 2): S598 EPGsPVKsTPAsPVQ (in vivo); S692 sVTsGPLsPEGsPSK (in vivo)
- Rcan1 (regulator of calcineurin 1): S108 PDKQFLIsPPAsPPV in Calcipressin (in vivo)
- Srebf1 (sterol regulatory element binding transcription factor 1): S73 KVTPAPLsPPPSAPT (in vitro, human kinase)
- Scn2a (sodium voltage-gated channel alpha subunit 2): T1966 TPEKtDVtPsttsPP (in vitro, rabbit kinase)
